Text mining of the figure suggests these Homo sapiens genes: SMAD3, SMAD2, LRG1, RHOA, RHO, MAPK1, ROCK1, C6

Caption: Schematic illustration of TGF-β signaling pathway members and potential pathway member LRG1. TGF-β pathway comprises the canonical and non-canonical signaling pathways. miR-335 regulates cell migration and invasion through targeting of the three branches of the non-canonical TGF-β pathway. In this study, miR-335 has been demonstrated to directly target ROCK1, MAPK1 and putative TGF-β member LRG1. miR-335 inhibition of ROCK1 prevents phosphorylation of MLC thereby reducing actomyosin assembly and contraction and ultimately the motile potential of the cells. Similarly, inhibition of MAPK1 signaling also prevents phosphorylation of MLC.
Paper: MiRNA-335 suppresses neuroblastoma cell invasiveness by direct targeting of multiple genes from the non-canonical TGF-β signalling pathway. Jennifer Lynch, et al. Carcinogenesis. 2012 May;33(5):976-985. PMC3334516, Fig. 4
Pathway figure: TGFB signaling pathway members and potential pathway member LRG1
